Lysophosphatidylcholine acyltransferase 1 (gene LPCAT1, UniProt Q1LWG4, HMDBP12169); also called LPC acyltransferase 1, LPCAT-1, LysoPC acyltransferase 1, 1-acylglycerol-3-phosphate O-acyltransferase, 1-acylglycerophosphocholine O-acyltransferase, 1-alkenylglycerophosphocholine O-acyltransferase, 1-alkylglycerophosphocholine O-acetyltransferase, Acetyl-CoA:lyso-platelet-activating factor acetyltransferase, Acyltransferase-like 2, Acetyl-CoA:lyso-PAF acetyltransferase, Lyso-PAF acetyltransferase, LysoPAFAT

Organism: Danio rerio
EC: 2.3.1.23, 2.3.1.51, 2.3.1.25, 2.3.1.67
Specific function: Exhibits both acyltransferase and acetyltransferase activities (By similarity). Activity is calcium-independent (By similarity). Catalyzes the conversion of lysophosphatidylcholine (1-acyl-sn-glycero-3-phosphocholine or LPC) into phosphatidylcholine (1,2-diacyl-sn-glycero-3-phosphocholine or PC) (By similarity). Catalyzes the conversion 1-acyl-sn-glycerol-3-phosphate (lysophosphatidic acid or LPA) into 1,2-diacyl-sn-glycerol-3-phosphate (phosphatidic acid or PA) by incorporating an acyl moiety at the sn-2 position of the glycerol backbone (By similarity).
Domains: Acyltransferase (PF01553), EF-hand_8 (PF13833)

Reactions
Acyl-CoA+1-acyl-sn-glycero-3-phosphocholine = Coenzyme A+1,2-diacyl-sn-glycero-3-phosphocholine (experimental data)
Acetyl-CoA+1-alkyl-sn-glycero-3-phosphocholine = Coenzyme A+2-acetyl-1-alkyl-sn-glycero-3-phosphocholine (experimental data)
Acyl-CoA+1-Acyl-sn-glycero-3-phosphocholine = Coenzyme A+Phosphatidylcholine (experimental data; R01318)
Acetyl-CoA+1-Organyl-2-lyso-sn-glycero-3-phosphocholine = Coenzyme A+2-Acetyl-1-alkyl-sn-glycero-3-phosphocholine (experimental data; R03437)
Acyl-CoA+1-Organyl-2-lyso-sn-glycero-3-phosphocholine = Coenzyme A+1-Radyl-2-acyl-sn-glycero-3-phosphocholine (experimental data; R03438)
Acyl-CoA+1-Acyl-sn-glycero-3-phosphoglycerol = Coenzyme A+Phosphatidylglycerol (experimental data; R09036)

Pathways
Ether lipid metabolism (map00565); Glycerophospholipid metabolism (map00564); phospholipid metabolism

Associated metabolites
1-O-Hexadecyl-sn-glycero-3-phosphocholine; Lysophosphatidylcholine

Gene Ontology
Biological process: phospholipid biosynthetic process
Cellular component: endoplasmic reticulum membrane; Golgi apparatus; lipid particle; Golgi membrane; plasma membrane; endoplasmic reticulum; integral to membrane
Molecular function: 1-alkenylglycerophosphocholine O-acyltransferase activity; plasmalogen synthase activity; calcium ion binding; 1-acylglycerol-3-phosphate O-acyltransferase activity; 1-alkylglycerophosphocholine O-acetyltransferase activity; 1-acylglycerophosphocholine O-acyltransferase activity

References
PMID 23594743